Equation: 1,8-diazacyclotetradecane-2,9-dione + H2O = N-(6-aminohexanoyl)-6-aminohexanoate
Left side:
- 1,8-diazacyclotetradecane-2,9-dione: CHEBI:16968; formula C12H22N2O2, charge 0; SMILES O=C1CCCCCNC(=O)CCCCCN1
- H2O [water]: CHEBI:15377; formula H2O, charge 0; SMILES O
Right side:
- N-(6-aminohexanoyl)-6-aminohexanoate [N-(6-aminohexanoyl)-6-aminohexanoic acid zwitterion]: CHEBI:58798; formula C12H24N2O3, charge 0; SMILES [NH3+]CCCCCC(=O)NCCCCCC(=O)[O-]
Reaction SMILES (left to right): O=C1CCCCCNC(=O)CCCCCN1.[H]O[H]>>[NH3+]CCCCCC(=O)NCCCCCC(=O)[O-]
Status: approved, chemically balanced.

Enzymes curated in Swiss-Prot (2 proteins, 2 organisms):
- Paenarthrobacter ureafaciens: nylA (P13398; experimental; PMID:923591)
- Pseudomonas sp. (strain NK87): nylA (P13397)

Literature: PMID:19889645, PMID:923591

Enzyme classification: EC 3.5.2.12, 6-aminohexanoate-cyclic-dimer hydrolase
Gene Ontology function: GO:0019874 6-aminohexanoate-cyclic-dimer hydrolase activity
Cross-references: MetaCyc 3.5.2.12-RXN; KEGG R03448
Rhea entry RHEA:16225.
